Type: small molecule
Organism: Homo sapiens

Curated causal relations that act on it:
1. Gluconeogenesis (phenotype) up-regulates [this small molecule].
  Evidence (PMID 12093795; Homo sapiens): Glucose-6-phosphatase (G6Pase,1 EC 3.1.3.9), a key enzyme in glucose homeostasis, catalyzes the hydrolysis of glucose 6-phosphate (G6P) to glucose and phosphate, the terminal steps in gluconeogenesis and glycogenolysis
2. G6P (protein family: G6PC1, G6PC3, G6PC2) up-regulates the quantity of [this small molecule] by chemical modification.
  Evidence (PMID 12093795; Homo sapiens): Glucose-6-phosphatase (G6Pase), a key enzyme in glucose homeostasis, is anchored to the endoplasmic reticulum by nine transmembrane helices. The amino acids comprising the catalytic center of G6Pase include Lys(76), Arg(83), His(119), Arg(170), and His(176). During catalysis, a His residue in G6Pase becomes phosphorylated generating an enzyme-phosphate intermediate. Glucose-6-phosphatase (G6Pase,1 EC 3.1.3.9), a key enzyme in glucose homeostasis, catalyzes the hydrolysis of glucose 6-phosphate (G6P) to glucose and phosphate, the terminal steps in gluconeogenesis and glycogenolysis
3. G6PC1 (Glucose-6-phosphatase catalytic subunit 1) up-regulates the quantity of [this small molecule] by chemical modification.
  Evidence (PMID 12093795; Homo sapiens): Glucose-6-phosphatase (G6Pase), a key enzyme in glucose homeostasis, is anchored to the endoplasmic reticulum by nine transmembrane helices. The amino acids comprising the catalytic center of G6Pase include Lys(76), Arg(83), His(119), Arg(170), and His(176). During catalysis, a His residue in G6Pase becomes phosphorylated generating an enzyme-phosphate intermediate. Glucose-6-phosphatase (G6Pase,1 EC 3.1.3.9), a key enzyme in glucose homeostasis, catalyzes the hydrolysis of glucose 6-phosphate (G6P) to glucose and phosphate, the terminal steps in gluconeogenesis and glycogenolysis
4. G6PC2 (Glucose-6-phosphatase 2) up-regulates the quantity of [this small molecule] by chemical modification.
  Evidence (PMID 12093795; Homo sapiens): Glucose-6-phosphatase (G6Pase), a key enzyme in glucose homeostasis, is anchored to the endoplasmic reticulum by nine transmembrane helices. The amino acids comprising the catalytic center of G6Pase include Lys(76), Arg(83), His(119), Arg(170), and His(176). During catalysis, a His residue in G6Pase becomes phosphorylated generating an enzyme-phosphate intermediate. Glucose-6-phosphatase (G6Pase,1 EC 3.1.3.9), a key enzyme in glucose homeostasis, catalyzes the hydrolysis of glucose 6-phosphate (G6P) to glucose and phosphate, the terminal steps in gluconeogenesis and glycogenolysis
5. G6PC3 (Glucose-6-phosphatase 3) up-regulates the quantity of [this small molecule] by chemical modification.
  Evidence (PMID 12093795; Homo sapiens): Glucose-6-phosphatase (G6Pase), a key enzyme in glucose homeostasis, is anchored to the endoplasmic reticulum by nine transmembrane helices. The amino acids comprising the catalytic center of G6Pase include Lys(76), Arg(83), His(119), Arg(170), and His(176). During catalysis, a His residue in G6Pase becomes phosphorylated generating an enzyme-phosphate intermediate. Glucose-6-phosphatase (G6Pase,1 EC 3.1.3.9), a key enzyme in glucose homeostasis, catalyzes the hydrolysis of glucose 6-phosphate (G6P) to glucose and phosphate, the terminal steps in gluconeogenesis and glycogenolysis
6. PYGB (Glycogen phosphorylase, brain form) up-regulates the quantity of [this small molecule] by chemical modification.
  Evidence (PMID 3346228; Homo sapiens): Mammalian glycogen phosphorylases are found in at least three isozymic forms that can be distinguished by functional and structural properties as well as by the tissues in which they are preferentially expressed […] Each phosphorylase isozyme fulfills different physiological requirements even though all forms of the enzyme catalyze the same reaction, the phosphorolysis of glycogen to yield glucose 1-phosphate.
7. alpha-D-glucose 6-phosphate(2-) (small molecule) up-regulates the quantity of [this small molecule] as its precursor.
  Evidence (PMID 12093795; Homo sapiens): Glucose-6-phosphatase (G6Pase), a key enzyme in glucose homeostasis, is anchored to the endoplasmic reticulum by nine transmembrane helices. The amino acids comprising the catalytic center of G6Pase include Lys(76), Arg(83), His(119), Arg(170), and His(176). During catalysis, a His residue in G6Pase becomes phosphorylated generating an enzyme-phosphate intermediate. Glucose-6-phosphatase (G6Pase,1 EC 3.1.3.9), a key enzyme in glucose homeostasis, catalyzes the hydrolysis of glucose 6-phosphate (G6P) to glucose and phosphate, the terminal steps in gluconeogenesis and glycogenolysis
8. glycogen (small molecule) up-regulates the quantity of [this small molecule] as its precursor.
  Evidence (PMID 3346228; Homo sapiens): Mammalian glycogen phosphorylases are found in at least three isozymic forms that can be distinguished by functional and structural properties as well as by the tissues in which they are preferentially expressed […] Each phosphorylase isozyme fulfills different physiological requirements even though all forms of the enzyme catalyze the same reaction, the phosphorolysis of glycogen to yield glucose 1-phosphate.
9. SLC2A1 (Solute carrier family 2, facilitated glucose transporter member 1) up-regulates the quantity of [this small molecule] by relocalization.
  Evidence (PMID 23506862; Homo sapiens): GLUT1 plays a critical role in cerebral glucose uptake as the major GLUT isoform expressed in brain endothelial cells.
10. SLC2A2 (Solute carrier family 2, facilitated glucose transporter member 2) up-regulates the quantity of [this small molecule] by relocalization.
  Evidence (PMID 25421524; Homo sapiens): The glucose transporter isoform GLUT2 is expressed in liver, intestine, kidney and pancreatic islet beta cells, as well as in the central nervous system, in neurons, astrocytes and tanycytes. Physiological studies of genetically modified mice have revealed a role for GLUT2 in several regulatory mechanisms. In pancreatic beta cells, GLUT2 is required for glucose-stimulated insulin secretion.
11. SLC2A3 (Solute carrier family 2, facilitated glucose transporter member 3) up-regulates the quantity of [this small molecule] by relocalization.
  Evidence (PMID 23506862; Homo sapiens): The SLC2A3 gene encoding GLUT3 was first cloned from a human fetal skeletal muscle cell line (Kayano et al., 1988). It shares ~64% sequence identity with SLC2A1. GLUT3 has a higher apparent affinity (lower Km) and a higher maximum turnover number for glucose than the other Class 1 GLUT proteins, and its principal physiological substrate is clearly D-glucose
12. SLC2A4 (Solute carrier family 2, facilitated glucose transporter member 4) up-regulates the quantity of [this small molecule] by relocalization.
  Evidence (PMID 17403369; Homo sapiens): Skeletal muscle both stores glucose as glycogen and oxidizes it to produce energy following the transport step. The principal glucose transporter protein that mediates this uptake is GLUT4, which plays a key role in regulating whole body glucose homeostasis
13. GCK (Hexokinase-4) down-regulates the quantity of [this small molecule] by chemical modification.
  Evidence (PMID 16051738; Homo sapiens): Hexokinase catalyzes the phosphorylation of glucose to G6P, using ATP as a phosphoryl donor.
14. HK1 (Hexokinase-1) down-regulates the quantity of [this small molecule] by chemical modification.
  Evidence (PMID 16051738; Homo sapiens): Hexokinase catalyzes the phosphorylation of glucose to G6P, using ATP as a phosphoryl donor.
15. HK2 (Hexokinase-2) down-regulates the quantity of [this small molecule] by chemical modification.
  Evidence (PMID 16051738; Homo sapiens): Hexokinase catalyzes the phosphorylation of glucose to G6P, using ATP as a phosphoryl donor.
16. HK3 (Hexokinase-3) down-regulates the quantity of [this small molecule] by chemical modification.
  Evidence (PMID 16051738; Homo sapiens): Hexokinase catalyzes the phosphorylation of glucose to G6P, using ATP as a phosphoryl donor.
17. Hexokinase (protein family: HK1, GCK, HK2, HK3) down-regulates the quantity of [this small molecule] by chemical modification.
  Evidence (PMID 16051738; Homo sapiens): Hexokinase catalyzes the phosphorylation of glucose to G6P, using ATP as a phosphoryl donor.

Regulated entity: α-D-glucose
Identifier: CHEBI:17925